MNXR189046: UTP:Sedoheptulose 7-phosphate 1-phosphotransferase

Reaction: UTP + D-sedoheptulose 7-phosphate = UDP + H(+) + D-sedoheptulose 1,7-bisphosphate
Mass and charge balanced.
Compounds:
- UTP (MNXM1101474; chebi:46398), C9H11N2O15P3, charge -4, SMILES O=C1C=CN([C@@H]2O[C@H](COP(=O)([O-])OP(=O)([O-])OP(=O)([O-])[O-])[C@@H](O)[C@H]2O)C(=O)N1
- D-sedoheptulose 7-phosphate (MNXM733314; chebi:57483), C7H13O10P, charge -2, SMILES O=C(CO)[C@@H](O)[C@H](O)[C@H](O)[C@H](O)COP(=O)([O-])[O-]
- UDP (MNXM1102128; chebi:58223), C9H11N2O12P2, charge -3, SMILES O=C1C=CN([C@@H]2O[C@H](COP(=O)([O-])OP(=O)([O-])[O-])[C@@H](O)[C@H]2O)C(=O)N1
- H(+) (MNXM1; mnx:PROTON), H, charge 1, SMILES [H+]
- D-sedoheptulose 1,7-bisphosphate (MNXM507505; chebi:58335), C7H12O13P2, charge -4, SMILES O=C(COP(=O)([O-])[O-])[C@@H](O)[C@H](O)[C@H](O)[C@H](O)COP(=O)([O-])[O-]
EC numbers: 2.7.1.11 (6-phosphofructokinase)

The same reaction in each source database:
- BiGG r0409 (UTP:Sedoheptulose 7-phosphate 1-phosphotransferase): H+ + UDP C9H11N2O12P2 + Sedoheptulose 1,7-bisphosphate(4-) = Sedoheptulose 7-phosphate + UTP C9H11N2O15P3
- ModelSEED rxn01347 (UTP:Sedoheptulose 7-phosphate 1-phosphotransferase): UTP + Sedoheptulose7-phosphate = UDP + H+ + Sedoheptulose 1,7-bisphosphate
- VMH r0409: UTP + Sedoheptulose 7-phosphate => h + UDP + sedoheptulose 1,7-bisphosphate(4-)
